plaunotol biosynthesis (MetaCyc pathway; reactions matched in BKMS-react)

1. (2E,6E)-farnesyl diphosphate + isopentenyl diphosphate = diphosphate + geranylgeranyl diphosphate
   enzyme:  (EC 2.5.1); geranylgeranyl diphosphate synthase (EC 2.5.1.29) [Homo sapiens GGPS1; Mus musculus Ggps1; Saccharomyces cerevisiae S288C BTS1; Arabidopsis thaliana GGPPS1, GGPPS2, GGPP3, GGPP4, GGPP6, At2g18620, At3g14510, GGPPS9, At3g20160, At3g29430, At3g32040, SPS1]
   note: natural substrates
   ids: KEGG R02061,R05555; MetaCyc FARNESYLTRANSTRANSFERASE-RXN,RXN0-5180; SABIO-RK 2078; BRENDA BR47565
2. geranylgeraniol + reduced [NADPH-hemoprotein reductase] + dioxygen = plaunotol + oxidized [NADPH-hemoprotein reductase] + H2O
   enzyme: geranylgeraniol 18-hydroxylase (EC 1.14.14.146)
   note: natural substrates, generic, protein
   ids: MetaCyc RXN-10626
3. geranylgeranyl diphosphate + H2O = geranylgeraniol + diphosphate
   enzyme: prenyl-diphosphatase (EC 3.1.7.1); geranylgeranyl diphosphate diphosphatase (EC 3.1.7.5)
   note: natural substrates
   ids: KEGG R08993; MetaCyc RXN-10627; BRENDA BR49047
Gene names in square brackets are Swiss-Prot proteins with that EC number.